Sfpq (splicing factor proline/glutamine rich (polypyrimidine tract binding protein associated))
Mus musculus, TRRUST v2

Content: regulatory links found by sentence-based text mining and checked by hand

Targets, direction not stated (1):
- Cyp11a1 (cytochrome P450, family 11, subfamily a, polypeptide 1): PMID 20371701
